MNXR147935: DNA-4,6-diamino-5-formamidopyrimidine C8-N9-lyase (cyclizing)

Reaction: DNA adenine + H2O = DNA 4,6-diamino-5-formamidopyrimidine
Not balanced or not checked.
EC numbers: 4.3.2.4 (purine imidazole-ring cyclase)

The same reaction in each source database:
- ModelSEED rxn06284 (DNA-4,6-diamino-5-formamidopyrimidine C8-N9-lyase (cyclizing); R02960): DNA 4,6-diamino-5-formamidopyrimidine = H2O + H+ + DNA adenine
